Complex: RFC complex
Species: Homo sapiens
Database: CORUM
Description: Activator 1 (A1) is a multiprotein complex which is essential for proliferating cell nuclear antigen (PCNA)-dependent DNA polymerase delta (pol delta) activity and efficient in vitro DNA synthesis in the SV40 dipolymerase replication system (PMID:1670772). Assembly of RFC complex involves distinct subunit interations: RFC5 and RFC3 interact with the RFC4 subunit and RFC2 interacts with RFC5 and RFC4. RFC1 interacts primarily with RFC3 and RFC2. RFC complex functions as clamp loader. The complex is necessary for loading of PCNA onto dsDNA. (PMID: 9488738)
Synonyms: Activator A 1 complex
Functions: cell cycle checkpoint signaling; DNA binding; ATP binding; nucleus; DNA replication; DNA repair
Purification: cosedimentation through density gradient
Reference: PMID 1670772

Subunits (5):
- RFC1 (replication factor C subunit 1): Replication factor C subunit 1
- RFC2 (replication factor C subunit 2): Replication factor C subunit 2
- RFC3 (replication factor C subunit 3): Replication factor C subunit 3
- RFC4 (replication factor C subunit 4): Replication factor C subunit 4
- RFC5 (replication factor C subunit 5): Replication factor C subunit 5
